Pathway: Calvin cycle
Organism: Scenedesmus fuscus (Green alga) (Chlorella fusca)

Class: Carbohydrate biosynthesis

Member: Phosphoglycerate kinase, chloroplastic, UniProt P36232, EC 2.7.2.3
  (2R)-3-phosphoglycerate + ATP = (2R)-3-phospho-glyceroyl phosphate + ADP [RHEA:14801]
  Cofactors: Mg(2+)
  Location: Plastid, chloroplast
